(3R)-hydroxyoctadecanoyl-CoA + NAD(+) = 3-oxooctadecanoyl-CoA + NADH + H(+)
Rhea reaction RHEA:78607

Left side:
- (3R)-hydroxyoctadecanoyl-CoA [(R)-3-hydroxystearoyl-CoA(4−)]: CHEBI:76374; formula C39H66N7O18P3S, charge -4; SMILES CCCCCCCCCCCCCCC[C@@H](O)CC(=O)SCCNC(=O)CCNC(=O)[C@H](O)C(C)(C)COP(=O)([O-])OP(=O)([O-])OC[C@H]1O[C@@H](n2cnc3c(N)ncnc32)[C@H](O)[C@@H]1OP(=O)([O-])[O-]
- NAD(+) [NAD(1−)]: CHEBI:57540; formula C21H26N7O14P2, charge -1; SMILES NC(=O)c1ccc[n+]([C@@H]2O[C@H](COP(=O)([O-])OP(=O)([O-])OC[C@H]3O[C@@H](n4cnc5c(N)ncnc54)[C@H](O)[C@@H]3O)[C@@H](O)[C@H]2O)c1
Right side:
- 3-oxooctadecanoyl-CoA [3-oxooctadecanoyl-CoA(4−)]: CHEBI:71407; formula C39H64N7O18P3S, charge -4; SMILES CCCCCCCCCCCCCCCC(=O)CC(=O)SCCNC(=O)CCNC(=O)[C@H](O)C(C)(C)COP(=O)([O-])OP(=O)([O-])OC[C@H]1O[C@@H](n2cnc3c(N)ncnc32)[C@H](O)[C@@H]1OP(=O)([O-])[O-]
- NADH [NADH(2−)]: CHEBI:57945; formula C21H27N7O14P2, charge -2; SMILES NC(=O)C1=CN([C@@H]2O[C@H](COP(=O)([O-])OP(=O)([O-])OC[C@H]3O[C@@H](n4cnc5c(N)ncnc54)[C@H](O)[C@@H]3O)[C@@H](O)[C@H]2O)C=CC1
- H(+) [hydron]: CHEBI:15378; formula H, charge 1; SMILES [H+]
Reaction SMILES (left to right): CCCCCCCCCCCCCCC[C@@H](O)CC(=O)SCCNC(=O)CCNC(=O)[C@H](O)C(C)(C)COP(=O)([O-])OP(=O)([O-])OC[C@H]1O[C@@H](N2C=NC3=C2N=CN=C3N)[C@H](O)[C@@H]1OP(=O)([O-])[O-].NC(=O)C1=CC=C[N+]([C@@H]2O[C@H](COP(=O)([O-])OP(=O)([O-])OC[C@H]3O[C@@H](N4C=NC5=C4N=CN=C5N)[C@H](O)[C@@H]3O)[C@@H](O)[C@H]2O)=C1>>CCCCCCCCCCCCCCCC(=O)CC(=O)SCCNC(=O)CCNC(=O)[C@H](O)C(C)(C)COP(=O)([O-])OP(=O)([O-])OC[C@H]1O[C@@H](N2C=NC3=C2N=CN=C3N)[C@H](O)[C@@H]1OP(=O)([O-])[O-].NC(=O)C1=CN([C@@H]2O[C@H](COP(=O)([O-])OP(=O)([O-])OC[C@H]3O[C@@H](N4C=NC5=C4N=CN=C5N)[C@H](O)[C@@H]3O)[C@@H](O)[C@H]2O)C=CC1.[H+]
Status: approved, chemically balanced.
Gene Ontology function: GO:0106386 (3R)-3-hydroxyacyl-CoA dehydrogenase (NAD+) activity
Specific form of: a long-chain (3R)-hydroxyacyl-CoA + NAD(+) = a long-chain 3-oxo-fatty acyl-CoA + NADH + H(+) (RHEA:78935)

Enzymes curated in Swiss-Prot (3 proteins, 3 organisms):
- Homo sapiens (Human): HSD17B4, Peroxisomal multifunctional enzyme type 2 (P51659; physiological direction left-to-right; curator inference; PMID:15060085)
- Mus musculus (Mouse): Hsd17b4, Peroxisomal multifunctional enzyme type 2 (P51660; physiological direction left-to-right; by similarity)
- Rattus norvegicus (Rat): Hsd17b4, Peroxisomal multifunctional enzyme type 2 (P97852; physiological direction left-to-right; by similarity)
